Organism: Porphyromonas gingivalis (strain ATCC 33277 / DSM 20709 / CIP 103683 / JCM 12257 / NCTC 11834 / 2561)

Sub-pathway: GMP from XMP (L-Gln route)
Step 1 of 1: GMP synthase [glutamine-hydrolyzing], gene guaA (PGN_0635), UniProt B2RIF9, EC 6.3.5.2
  XMP + L-glutamine + ATP + H2O = GMP + L-glutamate + AMP + diphosphate + 2 H(+) [RHEA:11680]
  Evidence for the pathway: by sequence model

Pathway: GMP biosynthesis (purine metabolism) in Porphyromonas gingivalis (strain ATCC 33277 / DSM 20709 / CIP 103683 / JCM 12257 / NCTC 11834 / 2561).
